Organism: Homo sapiens

Receptors in cell-cell communication lists:
BCAM (Basal cell adhesion molecule): listed by Baccin 2019 (via LIANA), CellTalkDB, Cellinker (via LIANA), ConnectomeDB2025, EMBRACE (via LIANA), ICELLNET v2, LIANA consensus, LRdb, NicheNet v2, OmniPath ligrecextra, Ramilowski 2015, connectomeDB2020, iTALK; ECM interaction; secreted ligand; literature supported; PMID 12244066, 11133776, 33961781
ITGA3 (Integrin alpha-3): listed by CellTalkDB, ConnectomeDB2025, EMBRACE (via LIANA), HPMR (via LIANA), LRdb, NicheNet v2, OmniPath ligrecextra, Ramilowski 2015, iTALK; putative; stimulation; PMID 32196115, 16413178, 9624186, 15677332, 10842354
ITGB1 (Integrin beta-1): listed by CellTalkDB, ConnectomeDB2025, EMBRACE (via LIANA), HPMR (via LIANA), LRdb, NicheNet v2, OmniPath ligrecextra, Ramilowski 2015, iTALK; putative; stimulation; PMID 32196115, 10194432, 16413178, 9624186, 10842354, 15677332, 34188035
ITGA6 (Integrin alpha-6): listed by CellTalkDB, ConnectomeDB2025, EMBRACE (via LIANA), LRdb, NicheNet v2, OmniPath ligrecextra, Ramilowski 2015, iTALK; putative; stimulation; PMID 32196115, 10194432, 16413178, 10671376, 34188035, 11733063
ITGB4 (Integrin beta-4): listed by CellTalkDB, ConnectomeDB2025, EMBRACE (via LIANA), LRdb, NicheNet v2, OmniPath ligrecextra, Ramilowski 2015, iTALK; putative; stimulation; PMID 32196115, 16413178, 10671376, 11733063
SDC1 (Syndecan-1): listed by CellTalkDB, EMBRACE (via LIANA), LIANA consensus, LRdb, NicheNet v2, OmniPath ligrecextra, Ramilowski 2015, iTALK; putative; PMID 32196115
ITGA2 (Integrin alpha-2): listed by CellTalkDB, EMBRACE (via LIANA), LRdb, NicheNet v2, OmniPath ligrecextra, Ramilowski 2015, iTALK; putative; stimulation; PMID 32196115
DAG1 (Dystroglycan 1): listed by CellChatDB (via LIANA), CellChatDB v2, ConnectomeDB2025, LIANA consensus, NicheNet v2, OmniPath ligrecextra; LAMININ signalling; ecm-receptor; KEGG: hsa04512; inferred from the human pair; stimulation; PMID 14701821, 16709410, 10207021
CD44 (CD44 antigen): listed by CellChatDB (via LIANA), CellChatDB v2, ConnectomeDB2025, LIANA consensus, OmniPath ligrecextra; LAMININ signalling; ecm-receptor; KEGG: hsa04512; inferred from the human pair; stimulation; PMID 15256450
ITGA2+ITGB1: listed by CellChatDB (via LIANA), CellChatDB v2, LIANA consensus, OmniPath ligrecextra; LAMININ signalling; ecm-receptor; KEGG: hsa04512
ITGA3+ITGB1: listed by CellChatDB (via LIANA), CellChatDB v2, LIANA consensus, OmniPath ligrecextra; LAMININ signalling; ecm-receptor; KEGG: hsa04512
ITGA6+ITGB1: listed by CellChatDB (via LIANA), CellChatDB v2, LIANA consensus, OmniPath ligrecextra; LAMININ signalling; ecm-receptor; KEGG: hsa04512
ITGA6+ITGB4: listed by CellChatDB (via LIANA), CellChatDB v2, LIANA consensus, OmniPath ligrecextra; LAMININ signalling; ecm-receptor; KEGG: hsa04512
ITGA7+ITGB1: listed by CellChatDB (via LIANA), CellChatDB v2, LIANA consensus, OmniPath ligrecextra; LAMININ signalling; ecm-receptor; KEGG: hsa04512
ITGA9+ITGB1: listed by CellChatDB (via LIANA), CellChatDB v2, LIANA consensus, OmniPath ligrecextra; LAMININ signalling; ecm-receptor; KEGG: hsa04512
ITGAV+ITGB8: listed by CellChatDB (via LIANA), CellChatDB v2, LIANA consensus, OmniPath ligrecextra; LAMININ signalling; ecm-receptor; KEGG: hsa04512
SV2A (Synaptic vesicle glycoprotein 2A): listed by CellChatDB (via LIANA), CellChatDB v2, NicheNet v2, OmniPath ligrecextra; LAMININ signalling; ecm-receptor; KEGG: hsa04512; stimulation; PMID 10617638
SV2B (Synaptic vesicle glycoprotein 2B): listed by CellChatDB (via LIANA), CellChatDB v2, OmniPath ligrecextra; LAMININ signalling; ecm-receptor; KEGG: hsa04512; stimulation
SV2C (Synaptic vesicle glycoprotein 2C): listed by CellChatDB (via LIANA), CellChatDB v2, OmniPath ligrecextra; LAMININ signalling; ecm-receptor; KEGG: hsa04512; stimulation
CD151 (CD151 antigen): listed by HPMR (via LIANA), NicheNet v2
ITGA1+ITGB1: listed by CellChatDB (via LIANA), CellChatDB v2; LAMININ signalling; ecm-receptor; KEGG: hsa04512
ITGA7 (Integrin alpha-7): listed by ConnectomeDB2025; PMID 16413178

Ligand: LAMA5
Protein name: Laminin subunit alpha-5